Thrombin-like enzyme BpirSP27 (UniProt P0DL26, HMDBP13506); also called SVTLE, Fibrinogen-clotting enzyme, Snake venom serine protease, SVSP

Organism: Bothrops pirajai
EC: 3.4.21.-
Specific function: Snake venom serine protease that interferes with the hemostatic system of the prey. It preferentially degrades the Bbeta chain (FGB) of fibrinogen, with minor effects on the Aalpha chain (FGA). It presents a lower ability to degrade fibrin clots than BpirSP41. It hydrolyzes chromogenic substrates S-2238 (used for testing thrombin activity), S-2222 (factor Xa), S-2266 (glandular kallikrein and factor XIa), S-2302 (plasma kallikrein, factor XIa and XIIa), and S-2251 (plasmin). It shows a decrease in the clotting time of human plasma in the presence of increasing doses of the enzyme. Its minimum coagulant dose (MCD) is 3.5 ug. It also promotes platelet aggregation in a concentration-dependent manner in the presence or absence of calcium. It also shows 20% inhibition of the hemolytic activity promoted by the complement pathways and possess only a minor role in the induction of edema and pain in rat.
Domains: Trypsin (PF00089)

Associated metabolites:
Fibrin

Gene Ontology:
Cellular component: extracellular region
Molecular function: toxin activity; serine-type endopeptidase activity

References:
PMID 22819993, PMID 23499645